Pathway: AMP biosynthesis via de novo pathway
Organism: Brugia malayi (Filarial nematode worm)

Class: Purine metabolism

Sub-pathway: AMP from IMP
Step 1 of 2: Adenylosuccinate synthetase, gene Bm1_50695, UniProt A8QE42, EC 6.3.4.4
  IMP + L-aspartate + GTP = N(6)-(1,2-dicarboxyethyl)-AMP + GDP + phosphate + 2 H(+) [RHEA:15753]
  Cofactors: Mg(2+)
  Location: Cytoplasm
  Function: Plays an important role in the de novo pathway and in the salvage pathway of purine nucleotide biosynthesis. Catalyzes the first committed step in the biosynthesis of AMP from IMP (By similarity).
  Evidence for the pathway: by sequence model
